N(6)-(3-iodobenzyl)-5'-N-methylcarboxamidoadenosine
organism not stated, Comparative Toxicogenomics Database, MeSH C084956

N(6)-(3-iodobenzyl)-5'-N-methylcarboxamidoadenosine results in increased expression of protein:
- BAX, CASP3 (PMID 16025880)

N(6)-(3-iodobenzyl)-5'-N-methylcarboxamidoadenosine results in increased phosphorylation of protein:
- MAPK1, MAPK3 (PMID 16025880)

N(6)-(3-iodobenzyl)-5'-N-methylcarboxamidoadenosine results in decreased expression of protein:
- BCL2 (PMID 16025880)

Interactions in context:
- N(6)-(3-iodobenzyl)-5'-N-methylcarboxamidoadenosine binds to and results in increased activity of ADORA3 protein (PMID 16025880, 16088125, 16116186)
- U 0126 inhibits the reaction [N(6)-(3-iodobenzyl)-5'-N-methylcarboxamidoadenosine results in increased phosphorylation of MAPK1 protein] (PMID 16025880)
- U 0126 inhibits the reaction [N(6)-(3-iodobenzyl)-5'-N-methylcarboxamidoadenosine results in increased phosphorylation of MAPK3 protein] (PMID 16025880)
